# ZNF764 (zinc finger protein 764)

Organism: Homo sapiens
Source: CollecTRI2
Regulator class: DNA-binding transcription factor
Content: signed links from curated resources and from text mining of abstracts (ExTRI2); counts in brackets are statements of an increase or a decrease

Targets with no sign in the literature, given a positive sign by the database's default rules (1):
- NR3C1 (nuclear receptor subfamily 3 group C member 1): ExTRI2; PMID 28139699, 22577170
